# colanic acid (Colanic acid biosynthesis protein wcaK, wcaK, UniProt P71242)

Organism: Escherichia coli K-12
EC: 2.-.-.-

## Function
Involved in transferase activity. Specific function unknown.

## Reactions it takes part in
Uridine diphosphategalactose + Uridine diphosphate glucose + GDP-L-fucose + Uridine diphosphate glucuronic acid => colanic acid